Organism: Saccharomyces cerevisiae S288C
EC: 7.6.2.1
Location: Membrane; Multi-pass membrane protein
General function: Involved in nucleotide binding
Specific function: This magnesium-dependent enzyme catalyzes the hydrolysis of ATP coupled with the transport of phospholipids (Potential)

Pathways
Lysolipid incorporation into ER (PW002532); Lysolipid incorporation into ER PC(10:0/10:0) (PW002780); Lysolipid incorporation into ER PC(14:0/14:0) (PW002783); Lysolipid incorporation into ER PC(16:0/16:0) (PW002784); Lysolipid incorporation into ER PC(16:1(11Z)/16:1(11Z)) (PW002786)

Metabolites
Adenosine triphosphate; water; phosphate; ADP

Gene Ontology
Component: cell part; membrane; membrane part; intrinsic to membrane; integral to membrane
Function: metal ion binding; substrate-specific transporter activity; transporter activity; lipid transporter activity; transmembrane transporter activity; phospholipid transporter activity; phospholipid-translocating ATPase activity; hydrolase activity; substrate-specific transmembrane transporter activity; ion transmembrane transporter activity; binding; magnesium ion binding; catalytic activity; nucleoside binding; ATPase activity, coupled to transmembrane movement of ions; purine nucleoside binding; ATPase activity, coupled to transmembrane movement of ions, phosphorylative mechanism; adenyl nucleotide binding; hydrolase activity, acting on acid anhydrides; adenyl ribonucleotide binding; hydrolase activity, acting on acid anhydrides, catalyzing transmembrane movement of substances; ATP binding; ion binding; cation binding
Process: nitrogen compound metabolic process; cellular nitrogen compound metabolic process; nucleobase, nucleoside, nucleotide and nucleic acid metabolic process; nucleobase, nucleoside and nucleotide metabolic process; establishment of localization; lipid transport; nucleoside phosphate metabolic process; transport; phospholipid transport; nucleotide metabolic process; purine nucleotide metabolic process; purine nucleotide biosynthetic process; metabolic process; purine nucleoside triphosphate biosynthetic process; purine ribonucleoside triphosphate biosynthetic process; ATP biosynthetic process

References
PMID 9169872, PMID 16847258, PMID 17287358, PMID 18407956

Protein: Probable phospholipid-transporting ATPase DNF3 (DNF3, YMR162C, UniProt Q12674)